Argininosuccinic Acid
Homo sapiens, Comparative Toxicogenomics Database, MeSH D001125

Effects on cell and tissue processes:
- [Ribavirin affects amino acid metabolic process] which results in decreased abundance of Argininosuccinic Acid, in Lung, Cell Line, Tumor (PMID 36529159)
- [sodium arsenite affects amino acid metabolic process] which results in decreased abundance of Argininosuccinic Acid, in Hep G2 Cells (PMID 38734222)
